# TMEM161A
Organism: Homo sapiens
Protein name: Transmembrane protein 161A

Ligands in cell-cell communication lists:
1. GPR37 (Prosaposin receptor GPR37): listed by Cellinker (via LIANA)